Compound: 2-Octaprenyl-6-hydroxyphenol
KEGG compound C05811
Also called: 3-Octaprenylcatechol

Properties:
  Formula: C46H70O2
  Exact mass: 654.5376
  Mol weight: 655.04

Reactions:
  2-Octaprenylphenol + Oxygen + NADPH + H+ <=> 2-Octaprenyl-6-hydroxyphenol + NADP+ + H2O (R04987, EC 1.14.13.240)
  2-Octaprenyl-6-hydroxyphenol + S-Adenosyl-L-methionine <=> 2-Octaprenyl-6-methoxyphenol + S-Adenosyl-L-homocysteine (R04988, EC 2.1.1.222)

Cross-references:
  PubChem: 8106
  ChEBI: 1233
  J-GLOBAL: J2.759.759I
